Alcoholic liver disease
KEGG disease H02516
Category: Digestive system disease

Alcoholic liver disease (ALD) refers to the damages to the liver and its functions due to alcohol overconsumption. It ranges from simple steatosis to steatohepatitis, cirrhosis, and even hepatocellular carcinoma. Alcohol consumption promotes liver inflammation by increasing the translocation of gut-derived endotoxins to the portal circulation and activating Kupffer cells to produce TNF-alpha through the LPS/Toll like receptor (TLR) 4 pathways. TNF-alpha induces hepatocellular damage. When alcohol intake is chronic and heavy, steatosis is caused via generation of acetaldehyde, reactive oxygen species (ROS) and ER stress. ROS inhibits key hepatic transcriptional regulators such as AMP-activated protein kinase (AMPK) and peroxisome proliferator-activated receptor alpha (PPAR-alpha), which are responsible for fatty acid oxidation and export via ACC and CPT-1. The blockade of AMPK also leads to overexpression of SREBP-1, resulting in an increase of de novo lipogenesis. Moreover, excessive intracellular ROS production induced by ethanol and its metabolite has a critical role in ethanol-induced apoptosis, which may be the critical process in the exacerbation of ALD. It is inferred that the apoptotic signal derived from ROS that was produced by NOX, is mainly transduced through the JNK and p38 MAPK pathways.

[Disease pathway maps]
* Alcoholic liver disease (hsa04936)

[Classification]
* Human diseases in ICD-11 classification > 13 Diseases of the digestive system > Diseases of liver > DB94  Alcoholic liver disease

[Cross-references]
* ICD-11: DB94
* MeSH: D008108

[References]
* Louvet A and Mathurin P. Alcoholic liver disease: mechanisms of injury and targeted treatment. Nat Rev Gastroenterol Hepatol 12:231-42 (2015) doi:10.1038/nrgastro.2015.35
* Kawaratani H et al. The effect of inflammatory cytokines in alcoholic liver disease. Mediators Inflamm 2013:495156 (2013) doi:10.1155/2013/495156
* Magdaleno F et al. Key Events Participating in the Pathogenesis of Alcoholic Liver Disease. Biomolecules 7:E9 (2017) doi:10.3390/biom7010009
* Gao B et al. Innate immunity in alcoholic liver disease. Am J Physiol Gastrointest Liver Physiol 300:G516-25 (2011) doi:10.1152/ajpgi.00537.2010
* Rogers CQ et al. Adiponectin and alcoholic fatty liver disease. IUBMB Life 60:790-7 (2008) doi:10.1002/iub.124
* Kim MS et al. Optimal management for alcoholic liver disease: Conventional medications, natural therapy or combination? World J Gastroenterol 22:8-23 (2016) doi:10.3748/wjg.v22.i1.8
* Seitz HK et al. Alcoholic liver disease. Nat Rev Dis Primers 4:16 (2018) doi:10.1038/s41572-018-0014-7
* Salameh H et al. PNPLA3 Gene Polymorphism Is Associated With Predisposition to and Severity of Alcoholic Liver Disease. Am J Gastroenterol 110:846-56 (2015) doi:10.1038/ajg.2015.137
* Stickel F et al. Genetic variation in the PNPLA3 gene is associated with alcoholic liver injury in caucasians. Hepatology 53:86-95 (2011) PMID:21254164 [PNPLA3]
* Buch S et al. A genome-wide association study confirms PNPLA3 and identifies TM6SF2 and MBOAT7 as risk loci for alcohol-related cirrhosis. Nat Genet 47:1443-8 (2015) PMID:26482880 [PNPLA3, TM6SF2, MBOAT7]
